Organism: Bos taurus

Receptors in cell-cell communication lists:
- GPC4: listed by ConnectomeDB2025; PMID 18055828

Ligand: BPI
Protein name: Bactericidal permeability-increasing protein